alpha-amyrin
Mus musculus, Comparative Toxicogenomics Database, MeSH C000654244

Interactions in context:
- [alpha-amyrin co-treated with beta-amyrin] inhibits the reaction [Cyclophosphamide results in increased expression of TACR1 protein] (PMID 18210232)

Effects on cell and tissue processes:
- [alpha-amyrin co-treated with beta-amyrin] inhibits the reaction [Cyclophosphamide results in increased behavioral response to chemical pain], in Urinary Bladder (PMID 16450293)
- [alpha-amyrin co-treated with beta-amyrin] inhibits the reaction [mustard oil results in increased behavioral response to chemical pain], in Colon (PMID 16450293)
- [alpha-amyrin co-treated with beta-amyrin] results in increased negative regulation of sensory perception of pain (PMID 15626726)
- [alpha-amyrin co-treated with beta-amyrin] results in increased negative regulation of sensory perception of pain, in Urinary Bladder (PMID 16450293)
